The LbfU Siderophore Porin (LSP) Family (TC 1.B.101)
====================================================

Transporter Classification Database family. Class 1: Channels/Pores; subclass 1.B: β-Barrel Porins.

The LbfU Siderophore Porin (LSP) Family

These proteins are probably all beta-barrel proteins in the outer membranes of Gram-negative bacteria. They have various names such as DUF3573, LbfU family proteins and FlxA-like family proteins. Presumably, they allow the entry of certain siderophores into the periplasm of these bacteria. Some members of this family can transport siderophores chelated with non-Fe metals (Al, Cd, Co, Cu, Hg, Mn, Sn, and Zn) (Majewska et al. 2024).

Strains of Francisella tularensis secrete a siderophore in response to iron limitation. Siderophore production is dependent on fslA, the first gene in an operon that appears to encode biosynthetic and export functions for the siderophore. Transcription of the operon is induced under conditions of iron limitation. FslE (544aas; locus FTT0025 in the Schu S4 genome), located downstream of the siderophore biosynthetic genes, is under Fur regulation and is transcribed as part of the fslABCDEF operon. Ramakrishnan et al. 2008 generated an in-frame deletion of FslE and found that the mutant was defective for growth under iron limitation. The mutant was able to secrete a siderophore but was defective in utilization of the siderophore. The fslE gene product has been localized to the outer membrane of F. tularensis strains. FslE may function as a siderophore receptor/porin in F. tularensis. It shows striking sequence similarity to glycine-rich autotransporters and contains a sequence (residue 114-457) that is repeated at least seven times in an autotransporter protein (TC#1.B.12) of 4234aas (CAR57253).

The reaction catalyzed by FslE is:

siderophore (out)siderophore (periplasm)